EC 1.21.4.1: D-proline reductase

Class: Oxidoreductases (EC 1.-.-.-) > Catalyzing the reaction X-H + Y-H = 'X-Y' (EC 1.21.-.-) > With a disulfide as acceptor (EC 1.21.4.-)
Reaction catalysed:
- [PrdC protein]-Se-L-selenocysteinyl-S-L-cysteine + 5-aminopentanoate = [PrdC protein]-L-selenocysteine/L-cysteine + D-proline
Rhea reactions: [PrdC protein]-Se-L-selenocysteinyl-S-L-cysteine + 5-aminopentanoate = [PrdC protein]-L-selenocysteine/L-cysteine + D-proline (RHEA:12737)
Comments:
- A pyruvoyl- and L-selenocysteine-containing enzyme found in a number of Clostridial species.
- The pyruvoyl group, located on the PrdA subunit, binds the substrate, while the selenocysteine residue, located on the PrdB subunit, attacks the alpha-C-atom of D-proline, leading to a reductive cleavage of the C-N-bond of the pyrrolidine ring and formation of a selenoether.
- The selenoether is cleaved by a cysteine residue of PrdB, resulting in a mixed selenide-sulfide bridge, which is restored to its reduced state by another selenocysteine protein, PrdC.
- 5-aminopentanoate is released from PrdA by hydrolysis, regenerating the pyruvoyl moiety.
- The resulting mixed selenide-sulfide bridge in PrdC is reduced by NADH.
- Formerly EC 1.4.1.6 and EC 1.4.4.1.

Swiss-Prot proteins (2 in 1 organisms):
- Acetoanaerobium sticklandii (strain ATCC 12662 / DSM 519 / JCM 1433 / CCUG 9281 / NCIMB 10654 / HF) (Clostridium sticklandii): prdA (Q9Z4P6), prdB (Q9Z4Q7)
